S-adenosylmethionine decarboxylase 	 (S-adenosylmethionine decarboxylase, SPE2, UniProt P21182)

Organism: Saccharomyces cerevisiae S288C
EC: 4.1.1.50

Function:
S-adenosylmethionine decarboxylase is essential for normal growth, sporulation, maintenance of ds-RNA virus, biosynthesis of spermine and spermidine.

Reactions catalysed:
S-Adenosylmethionine + Hydrogen Ion => S-Adenosylmethioninamine + Carbon dioxide